1-chloro-2,4-dinitrobenzene-glutathione conjugate
Homo sapiens, Comparative Toxicogenomics Database, MeSH C042630

Interactions in context:
- Chlorophyllides inhibits the reaction [GSTA3 protein results in increased metabolism of 1-chloro-2,4-dinitrobenzene-glutathione conjugate] (PMID 23769903)
- Ethacrynic Acid inhibits the reaction [GSTA3 protein results in increased metabolism of 1-chloro-2,4-dinitrobenzene-glutathione conjugate] (PMID 23769903)
- Flufenamic Acid inhibits the reaction [GSTA3 protein results in increased metabolism of 1-chloro-2,4-dinitrobenzene-glutathione conjugate] (PMID 23769903)
- GSTA3 protein results in increased metabolism of 1-chloro-2,4-dinitrobenzene-glutathione conjugate (PMID 23769903)
- Hexachlorophene inhibits the reaction [GSTA3 protein results in increased metabolism of 1-chloro-2,4-dinitrobenzene-glutathione conjugate] (PMID 23769903)
- Merbromin inhibits the reaction [GSTA3 protein results in increased metabolism of 1-chloro-2,4-dinitrobenzene-glutathione conjugate] (PMID 23769903)
- Nisoldipine inhibits the reaction [GSTA3 protein results in increased metabolism of 1-chloro-2,4-dinitrobenzene-glutathione conjugate] (PMID 23769903)
- sanguinarine inhibits the reaction [GSTA3 protein results in increased metabolism of 1-chloro-2,4-dinitrobenzene-glutathione conjugate] (PMID 23769903)
- Amphotericin B inhibits the reaction [GSTP1 protein results in increased metabolism of 1-chloro-2,4-dinitrobenzene-glutathione conjugate] (PMID 23769903)
- Anthralin inhibits the reaction [GSTP1 protein results in increased metabolism of 1-chloro-2,4-dinitrobenzene-glutathione conjugate] (PMID 23769903)
- Atovaquone inhibits the reaction [GSTP1 protein results in increased metabolism of 1-chloro-2,4-dinitrobenzene-glutathione conjugate] (PMID 23769903)
- Aurothioglucose inhibits the reaction [GSTP1 protein results in increased metabolism of 1-chloro-2,4-dinitrobenzene-glutathione conjugate] (PMID 23769903)
- avobenzone inhibits the reaction [GSTP1 protein results in increased metabolism of 1-chloro-2,4-dinitrobenzene-glutathione conjugate] (PMID 23769903)
- betamethasone-17,21-dipropionate inhibits the reaction [GSTP1 protein results in increased metabolism of 1-chloro-2,4-dinitrobenzene-glutathione conjugate] (PMID 23769903)
- bromindione inhibits the reaction [GSTP1 protein results in increased metabolism of 1-chloro-2,4-dinitrobenzene-glutathione conjugate] (PMID 23769903)
- chloramphenicol palmitate inhibits the reaction [GSTP1 protein results in increased metabolism of 1-chloro-2,4-dinitrobenzene-glutathione conjugate] (PMID 23769903)
- Chlorophyllides inhibits the reaction [GSTP1 protein results in increased metabolism of 1-chloro-2,4-dinitrobenzene-glutathione conjugate] (PMID 23769903)
- Chlorotrianisene inhibits the reaction [GSTP1 protein results in increased metabolism of 1-chloro-2,4-dinitrobenzene-glutathione conjugate] (PMID 23769903)
- Chlortetracycline inhibits the reaction [GSTP1 protein results in increased metabolism of 1-chloro-2,4-dinitrobenzene-glutathione conjugate] (PMID 23769903)
- Clofazimine inhibits the reaction [GSTP1 protein results in increased metabolism of 1-chloro-2,4-dinitrobenzene-glutathione conjugate] (PMID 23769903)
- Clotrimazole inhibits the reaction [GSTP1 protein results in increased metabolism of 1-chloro-2,4-dinitrobenzene-glutathione conjugate] (PMID 23769903)
- cobamamide inhibits the reaction [GSTP1 protein results in increased metabolism of 1-chloro-2,4-dinitrobenzene-glutathione conjugate] (PMID 23769903)
- Dienestrol inhibits the reaction [GSTP1 protein results in increased metabolism of 1-chloro-2,4-dinitrobenzene-glutathione conjugate] (PMID 23769903)
- Diethylstilbestrol inhibits the reaction [GSTP1 protein results in increased metabolism of 1-chloro-2,4-dinitrobenzene-glutathione conjugate] (PMID 23769903)
- Doxycycline inhibits the reaction [GSTP1 protein results in increased metabolism of 1-chloro-2,4-dinitrobenzene-glutathione conjugate] (PMID 23769903)
- Econazole inhibits the reaction [GSTP1 protein results in increased metabolism of 1-chloro-2,4-dinitrobenzene-glutathione conjugate] (PMID 23769903)
- Enoxacin inhibits the reaction [GSTP1 protein results in increased metabolism of 1-chloro-2,4-dinitrobenzene-glutathione conjugate] (PMID 23769903)
- Equilin inhibits the reaction [GSTP1 protein results in increased metabolism of 1-chloro-2,4-dinitrobenzene-glutathione conjugate] (PMID 23769903)
- Ergotamine inhibits the reaction [GSTP1 protein results in increased metabolism of 1-chloro-2,4-dinitrobenzene-glutathione conjugate] (PMID 23769903)
- Erythrosine inhibits the reaction [GSTP1 protein results in increased metabolism of 1-chloro-2,4-dinitrobenzene-glutathione conjugate] (PMID 23769903)
- estradiol 17 beta-cypionate inhibits the reaction [GSTP1 protein results in increased metabolism of 1-chloro-2,4-dinitrobenzene-glutathione conjugate] (PMID 23769903)
- Estradiol analog inhibits the reaction [GSTP1 protein results in increased metabolism of 1-chloro-2,4-dinitrobenzene-glutathione conjugate] (PMID 23769903)
- Estradiol inhibits the reaction [GSTP1 protein results in increased metabolism of 1-chloro-2,4-dinitrobenzene-glutathione conjugate] (PMID 23769903)
- Ethacrynic Acid inhibits the reaction [Chlorophyllides inhibits the reaction [GSTP1 protein results in increased metabolism of 1-chloro-2,4-dinitrobenzene-glutathione conjugate]] (PMID 23769903)
- Ethacrynic Acid inhibits the reaction [GSTP1 protein results in increased metabolism of 1-chloro-2,4-dinitrobenzene-glutathione conjugate] (PMID 23769903)
- Fenbendazole inhibits the reaction [GSTP1 protein results in increased metabolism of 1-chloro-2,4-dinitrobenzene-glutathione conjugate] (PMID 23769903)
- Fenofibrate inhibits the reaction [GSTP1 protein results in increased metabolism of 1-chloro-2,4-dinitrobenzene-glutathione conjugate] (PMID 23769903)
- Flufenamic Acid inhibits the reaction [GSTP1 protein results in increased metabolism of 1-chloro-2,4-dinitrobenzene-glutathione conjugate] (PMID 23769903)
- Flunarizine inhibits the reaction [GSTP1 protein results in increased metabolism of 1-chloro-2,4-dinitrobenzene-glutathione conjugate] (PMID 23769903)
- Fluocinonide inhibits the reaction [GSTP1 protein results in increased metabolism of 1-chloro-2,4-dinitrobenzene-glutathione conjugate] (PMID 23769903)
- Flurothyl inhibits the reaction [GSTP1 protein results in increased metabolism of 1-chloro-2,4-dinitrobenzene-glutathione conjugate] (PMID 23769903)
- Flutamide inhibits the reaction [GSTP1 protein results in increased metabolism of 1-chloro-2,4-dinitrobenzene-glutathione conjugate] (PMID 23769903)
- Folic Acid inhibits the reaction [GSTP1 protein results in increased metabolism of 1-chloro-2,4-dinitrobenzene-glutathione conjugate] (PMID 23769903)
- Gentian Violet inhibits the reaction [GSTP1 protein results in increased metabolism of 1-chloro-2,4-dinitrobenzene-glutathione conjugate] (PMID 23769903)
- Gramicidin inhibits the reaction [GSTP1 protein results in increased metabolism of 1-chloro-2,4-dinitrobenzene-glutathione conjugate] (PMID 23769903)
- GSTP1 protein results in increased metabolism of 1-chloro-2,4-dinitrobenzene-glutathione conjugate (PMID 23769903)
- halazone inhibits the reaction [GSTP1 protein results in increased metabolism of 1-chloro-2,4-dinitrobenzene-glutathione conjugate] (PMID 23769903)
- Hexachlorophene inhibits the reaction [GSTP1 protein results in increased metabolism of 1-chloro-2,4-dinitrobenzene-glutathione conjugate] (PMID 23769903)
- homosalate inhibits the reaction [GSTP1 protein results in increased metabolism of 1-chloro-2,4-dinitrobenzene-glutathione conjugate] (PMID 23769903)
- Hydroxyzine inhibits the reaction [GSTP1 protein results in increased metabolism of 1-chloro-2,4-dinitrobenzene-glutathione conjugate] (PMID 23769903)
- Iodoquinol inhibits the reaction [GSTP1 protein results in increased metabolism of 1-chloro-2,4-dinitrobenzene-glutathione conjugate] (PMID 23769903)
- Itraconazole inhibits the reaction [GSTP1 protein results in increased metabolism of 1-chloro-2,4-dinitrobenzene-glutathione conjugate] (PMID 23769903)
- Lansoprazole inhibits the reaction [GSTP1 protein results in increased metabolism of 1-chloro-2,4-dinitrobenzene-glutathione conjugate] (PMID 23769903)
- Mebendazole inhibits the reaction [GSTP1 protein results in increased metabolism of 1-chloro-2,4-dinitrobenzene-glutathione conjugate] (PMID 23769903)
- Meclizine inhibits the reaction [GSTP1 protein results in increased metabolism of 1-chloro-2,4-dinitrobenzene-glutathione conjugate] (PMID 23769903)
- Melphalan inhibits the reaction [GSTP1 protein results in increased metabolism of 1-chloro-2,4-dinitrobenzene-glutathione conjugate] (PMID 23769903)
- Merbromin inhibits the reaction [GSTP1 protein results in increased metabolism of 1-chloro-2,4-dinitrobenzene-glutathione conjugate] (PMID 23769903)
- Methylene Blue inhibits the reaction [GSTP1 protein results in increased metabolism of 1-chloro-2,4-dinitrobenzene-glutathione conjugate] (PMID 23769903)
- Mitomycin inhibits the reaction [GSTP1 protein results in increased metabolism of 1-chloro-2,4-dinitrobenzene-glutathione conjugate] (PMID 23769903)
- Mitotane inhibits the reaction [GSTP1 protein results in increased metabolism of 1-chloro-2,4-dinitrobenzene-glutathione conjugate] (PMID 23769903)
- Nifedipine inhibits the reaction [GSTP1 protein results in increased metabolism of 1-chloro-2,4-dinitrobenzene-glutathione conjugate] (PMID 23769903)
- Nisoldipine inhibits the reaction [GSTP1 protein results in increased metabolism of 1-chloro-2,4-dinitrobenzene-glutathione conjugate] (PMID 23769903)
- Nitrendipine inhibits the reaction [GSTP1 protein results in increased metabolism of 1-chloro-2,4-dinitrobenzene-glutathione conjugate] (PMID 23769903)
- oxibendazole inhibits the reaction [GSTP1 protein results in increased metabolism of 1-chloro-2,4-dinitrobenzene-glutathione conjugate] (PMID 23769903)
- oxiconazole inhibits the reaction [GSTP1 protein results in increased metabolism of 1-chloro-2,4-dinitrobenzene-glutathione conjugate] (PMID 23769903)
- Oxyphenbutazone inhibits the reaction [GSTP1 protein results in increased metabolism of 1-chloro-2,4-dinitrobenzene-glutathione conjugate] (PMID 23769903)
- pararosaniline inhibits the reaction [GSTP1 protein results in increased metabolism of 1-chloro-2,4-dinitrobenzene-glutathione conjugate] (PMID 23769903)
- Phenolphthalein inhibits the reaction [GSTP1 protein results in increased metabolism of 1-chloro-2,4-dinitrobenzene-glutathione conjugate] (PMID 23769903)
- Phenoxybenzamine inhibits the reaction [GSTP1 protein results in increased metabolism of 1-chloro-2,4-dinitrobenzene-glutathione conjugate] (PMID 23769903)
- Phenylbutazone inhibits the reaction [GSTP1 protein results in increased metabolism of 1-chloro-2,4-dinitrobenzene-glutathione conjugate] (PMID 23769903)
- Pyrantel Pamoate inhibits the reaction [GSTP1 protein results in increased metabolism of 1-chloro-2,4-dinitrobenzene-glutathione conjugate] (PMID 23769903)
- sanguinarine inhibits the reaction [GSTP1 protein results in increased metabolism of 1-chloro-2,4-dinitrobenzene-glutathione conjugate] (PMID 23769903)
- Simvastatin inhibits the reaction [GSTP1 protein results in increased metabolism of 1-chloro-2,4-dinitrobenzene-glutathione conjugate] (PMID 23769903)
- sulconazole inhibits the reaction [GSTP1 protein results in increased metabolism of 1-chloro-2,4-dinitrobenzene-glutathione conjugate] (PMID 23769903)
- Temefos inhibits the reaction [GSTP1 protein results in increased metabolism of 1-chloro-2,4-dinitrobenzene-glutathione conjugate] (PMID 23769903)
- Teniposide inhibits the reaction [GSTP1 protein results in increased metabolism of 1-chloro-2,4-dinitrobenzene-glutathione conjugate] (PMID 23769903)
- Terbinafine inhibits the reaction [GSTP1 protein results in increased metabolism of 1-chloro-2,4-dinitrobenzene-glutathione conjugate] (PMID 23769903)
- Testosterone Propionate inhibits the reaction [GSTP1 protein results in increased metabolism of 1-chloro-2,4-dinitrobenzene-glutathione conjugate] (PMID 23769903)
- Thiostrepton inhibits the reaction [GSTP1 protein results in increased metabolism of 1-chloro-2,4-dinitrobenzene-glutathione conjugate] (PMID 23769903)
- Tolnaftate inhibits the reaction [GSTP1 protein results in increased metabolism of 1-chloro-2,4-dinitrobenzene-glutathione conjugate] (PMID 23769903)
- tranilast inhibits the reaction [GSTP1 protein results in increased metabolism of 1-chloro-2,4-dinitrobenzene-glutathione conjugate] (PMID 23769903)
- Vitamin A inhibits the reaction [GSTP1 protein results in increased metabolism of 1-chloro-2,4-dinitrobenzene-glutathione conjugate] (PMID 23769903)
- Vitamin K 1 inhibits the reaction [GSTP1 protein results in increased metabolism of 1-chloro-2,4-dinitrobenzene-glutathione conjugate] (PMID 23769903)
